Organism: Homo sapiens
Source: GPCRdb, functional category of intercellular communication
Parent category: receptor

Members (1):
- APLNR

Category: class a rhodopsin peptide apelin